Uncharacterized protein YKL215C (OXP1, YKL215C, UniProt P28273)

Organism: Saccharomyces cerevisiae S288C
EC: 3.5.2.9
Location: Cytoplasmic
General function: Involved in hydrolase activity

Metabolites
Pyroglutamic acid; Adenosine triphosphate; L-Glutamic acid; phosphate; ADP

Gene Ontology
Function: catalytic activity; hydrolase activity

References
PMID 7941750, PMID 8196765, PMID 1511880, PMID 14562106, PMID 18407956